Pathway figure: Up-regulation of BIRC3 transcription by NPD1-dependent c-REL expression
Paper: Molecular mechanisms of signaling via the docosanoid neuroprotectin D1 for cellular homeostasis and neuroprotection. Aram Asatryan, et al. J Biol Chem. 2017 Jul 28;292(30):12390-12397. PMC5535015, F2
Text mining of the figure suggests these Homo sapiens genes: TRAF2, TRAF3, TRADD, BIRC3, TBK1
Text mining of the figure suggests these Mus musculus genes: oh, Traf2, Traf3, Tradd, Birc3, Tbk1

Caption: Up-regulation of BIRC3 transcription by NPD1-dependent c-REL expression. Stimulus-driven proteosomal degradation of IκB proteins is mediated by the IKK complex, which liberates NF-κB dimers and results in their further translocation into the nucleus and transcriptional activity. NF-κB signaling often is divided into two types of pathways. The canonical pathway (yellow) is induced by most physiological NF-κB stimuli and is represented here by TNFR1 signaling in an IKKβ- and NEMO-dependent manner, with resulting activation of RelA containing heterodimers. In contrast, the non-canonical pathway (purple) is stimulated by certain TNF family cytokines, such as CD40L and lymphotoxin-β, and it involves IKKα-mediated phosphorylation and generation of p52-RELB complexes in a NIK-dependent manner, which is subject to a complex regulation by TRAF3, BIRC3, and other ubiquitin (UB) ligases. Activation of both pathways could generate c-REL containing hetero- or homodimers. NPD1, which is synthesized in response to oxidative stress in the eye and brain, triggers the production of c-REL-containing dimers independent of both the canonical and non-canonical NF-κB pathways, possibly by modifying the c-REL TBK1/IKKϵ axis via activation of a putative receptor (blue).
